IMP biosynthesis via de novo pathway in Staphylococcus aureus (strain N315)

Class: Purine metabolism

Sub-pathway: N(1)-(5-phospho-D-ribosyl)glycinamide from 5-phospho-alpha-D-ribose 1-diphosphate
Step 1 of 2: Amidophosphoribosyltransferase, gene purF (SA0922), UniProt P99164, EC 2.4.2.14
  5-phospho-beta-D-ribosylamine + L-glutamate + diphosphate = 5-phospho-alpha-D-ribose 1-diphosphate + L-glutamine + H2O [RHEA:14905]
  Cofactors: Mg(2+)
  Function: Catalyzes the formation of phosphoribosylamine from phosphoribosylpyrophosphate (PRPP) and glutamine.
  Evidence for the pathway: by sequence model
Step 2 of 2: Phosphoribosylamine--glycine ligase, gene purD (SA0926), UniProt P65896, EC 6.3.4.13
  5-phospho-beta-D-ribosylamine + glycine + ATP = N(1)-(5-phospho-beta-D-ribosyl)glycinamide + ADP + phosphate + H(+) [RHEA:17453]
  Cofactors: Mg(2+), Mn(2+)
  Evidence for the pathway: by sequence model

Sub-pathway: N(2)-formyl-N(1)-(5-phospho-D-ribosyl)glycinamide from N(1)-(5-phospho-D-ribosyl)glycinamide (10-formyl THF route)
Step 1 of 1: Phosphoribosylglycinamide formyltransferase, gene purN (SA0924), UniProt P99162, EC 2.1.2.2
  N(1)-(5-phospho-beta-D-ribosyl)glycinamide + (6R)-10-formyltetrahydrofolate = N(2)-formyl-N(1)-(5-phospho-beta-D-ribosyl)glycinamide + (6S)-5,6,7,8-tetrahydrofolate + H(+) [RHEA:15053]
  Function: Catalyzes the transfer of a formyl group from 10-formyltetrahydrofolate to 5-phospho-ribosyl-glycinamide (GAR), producing 5-phospho-ribosyl-N-formylglycinamide (FGAR) and tetrahydrofolate.
  Evidence for the pathway: by sequence model

Sub-pathway: 5-amino-1-(5-phospho-D-ribosyl)imidazole from N(2)-formyl-N(1)-(5-phospho-D-ribosyl)glycinamide
Step 1 of 2: Phosphoribosylformylglycinamidine synthase subunit PurL, gene purL (SA0921), UniProt P65901, EC 6.3.5.3
  N(2)-formyl-N(1)-(5-phospho-beta-D-ribosyl)glycinamide + L-glutamine + ATP + H2O = 2-formamido-N(1)-(5-O-phospho-beta-D-ribosyl)acetamidine + L-glutamate + ADP + phosphate + H(+) [RHEA:17129]
  Location: Cytoplasm
  Function: Part of the phosphoribosylformylglycinamidine synthase complex involved in the purines biosynthetic pathway. Catalyzes the ATP-dependent conversion of formylglycinamide ribonucleotide (FGAR) and glutamine to yield formylglycinamidine ribonucleotide (FGAM) and glutamate. The FGAM synthase complex is composed of three subunits. PurQ produces an ammonia molecule by converting glutamine to glutamate. PurL transfers the ammonia molecule to FGAR to form FGAM in an ATP-dependent manner. PurS interacts with PurQ and PurL and is thought to assist in the transfer of the ammonia molecule from PurQ to PurL.
  Evidence for the pathway: by sequence model
Step 1 of 2: Phosphoribosylformylglycinamidine synthase subunit PurQ, gene purQ (SA0920), UniProt P99166, EC 6.3.5.3, 3.5.1.2
  N(2)-formyl-N(1)-(5-phospho-beta-D-ribosyl)glycinamide + L-glutamine + ATP + H2O = 2-formamido-N(1)-(5-O-phospho-beta-D-ribosyl)acetamidine + L-glutamate + ADP + phosphate + H(+) [RHEA:17129]
  L-glutamine + H2O = L-glutamate + NH4(+) [RHEA:15889]
  Location: Cytoplasm
  Function: Part of the phosphoribosylformylglycinamidine synthase complex involved in the purines biosynthetic pathway. Catalyzes the ATP-dependent conversion of formylglycinamide ribonucleotide (FGAR) and glutamine to yield formylglycinamidine ribonucleotide (FGAM) and glutamate. The FGAM synthase complex is composed of three subunits. PurQ produces an ammonia molecule by converting glutamine to glutamate. PurL transfers the ammonia molecule to FGAR to form FGAM in an ATP-dependent manner. PurS interacts with PurQ and PurL and is thought to assist in the transfer of the ammonia molecule from PurQ to PurL.
  Evidence for the pathway: by sequence model
Step 2 of 2: Phosphoribosylformylglycinamidine cyclo-ligase, gene purM (SA0923), UniProt P99163, EC 6.3.3.1
  2-formamido-N(1)-(5-O-phospho-beta-D-ribosyl)acetamidine + ATP = 5-amino-1-(5-phospho-beta-D-ribosyl)imidazole + ADP + phosphate + H(+) [RHEA:23032]
  Location: Cytoplasm

Sub-pathway: 5-amino-1-(5-phospho-D-ribosyl)imidazole-4-carboxylate from 5-amino-1-(5-phospho-D-ribosyl)imidazole (N5-CAIR route)
Step 1 of 2: N5-carboxyaminoimidazole ribonucleotide synthase, gene purK (SA0917), UniProt Q7A695, EC 6.3.4.18
  5-amino-1-(5-phospho-beta-D-ribosyl)imidazole + hydrogencarbonate + ATP = 5-carboxyamino-1-(5-phospho-D-ribosyl)imidazole + ADP + phosphate + 2 H(+) [RHEA:19317]
  Evidence for the pathway: by sequence model

Sub-pathway: 5-amino-1-(5-phospho-D-ribosyl)imidazole-4-carboxamide from 5-amino-1-(5-phospho-D-ribosyl)imidazole-4-carboxylate
Step 1 of 2: Phosphoribosylaminoimidazole-succinocarboxamide synthase, gene purC (SA0918), UniProt P99064, EC 6.3.2.6
  5-amino-1-(5-phospho-D-ribosyl)imidazole-4-carboxylate + L-aspartate + ATP = (2S)-2-[5-amino-1-(5-phospho-beta-D-ribosyl)imidazole-4-carboxamido]succinate + ADP + phosphate + 2 H(+) [RHEA:22628]
  Evidence for the pathway: by sequence model
Step 2 of 2: Adenylosuccinate lyase, gene purB (SA1724), UniProt Q7A4Q3, EC 4.3.2.2
  N(6)-(1,2-dicarboxyethyl)-AMP => fumarate + AMP [RHEA:16853]
  (2S)-2-[5-amino-1-(5-phospho-beta-D-ribosyl)imidazole-4-carboxamido]succinate => 5-amino-1-(5-phospho-beta-D-ribosyl)imidazole-4-carboxamide + fumarate [RHEA:23920]
  Function: Catalyzes two reactions in de novo purine nucleotide biosynthesis. Catalyzes the breakdown of 5-aminoimidazole- (N-succinylocarboxamide) ribotide (SAICAR or 2-[5-amino-1-(5-phospho-beta-D-ribosyl)imidazole-4-carboxamido]succinate) to 5-aminoimidazole-4-carboxamide ribotide (AICAR or 5-amino-1-(5-phospho-beta-D-ribosyl)imidazole-4-carboxamide) and fumarate, and of adenylosuccinate (ADS or N(6)-(1,2-dicarboxyethyl)-AMP) to adenosine monophosphate (AMP) and fumarate.

Sub-pathway: 5-formamido-1-(5-phospho-D-ribosyl)imidazole-4-carboxamide from 5-amino-1-(5-phospho-D-ribosyl)imidazole-4-carboxamide (10-formyl THF route)
Step 1 of 1: Bifunctional purine biosynthesis protein PurH, gene purH (SA0925), UniProt P67544, EC 2.1.2.3, 3.5.4.10
  (6R)-10-formyltetrahydrofolate + 5-amino-1-(5-phospho-beta-D-ribosyl)imidazole-4-carboxamide = 5-formamido-1-(5-phospho-D-ribosyl)imidazole-4-carboxamide + (6S)-5,6,7,8-tetrahydrofolate [RHEA:22192]
  IMP + H2O = 5-formamido-1-(5-phospho-D-ribosyl)imidazole-4-carboxamide [RHEA:18445]
  Evidence for the pathway: by sequence model

Sub-pathway: IMP from 5-formamido-1-(5-phospho-D-ribosyl)imidazole-4-carboxamide
Step 1 of 1: Bifunctional purine biosynthesis protein PurH, gene purH (SA0925), UniProt P67544, EC 2.1.2.3, 3.5.4.10
  (6R)-10-formyltetrahydrofolate + 5-amino-1-(5-phospho-beta-D-ribosyl)imidazole-4-carboxamide = 5-formamido-1-(5-phospho-D-ribosyl)imidazole-4-carboxamide + (6S)-5,6,7,8-tetrahydrofolate [RHEA:22192]
  IMP + H2O = 5-formamido-1-(5-phospho-D-ribosyl)imidazole-4-carboxamide [RHEA:18445]
  Evidence for the pathway: by sequence model
